Reaction catalysed:
- Eliminates sulfate from the D-galactose 6-sulfate residues of porphyran, producing 3,6-anhydrogalactose residues

This is EC 2.5.1.5, galactose-6-sulfurylase.
Other names: galactose-6-sulfatase; porphyran sulfatase
Class: Transferases (EC 2.-.-.-) > Transferring alkyl or aryl groups, other than methyl groups (EC 2.5.-.-) > Transferring alkyl or aryl groups, other than methyl groups (EC 2.5.1.-)
